Organism: Homo sapiens
Source: CORUM
Cell line: HEK293 cells
Purification: affinity technology
Reference: PMID 15033339

Subunits (1):
- GRIK1 (glutamate ionotropic receptor kainate type subunit 1): Glutamate receptor ionotropic, kainate 1; 2 copies

Complex: GRIK1 homodimer
The kainate receptor family is comprised of the GluR5, GluR6, GluR7, KA1 and KA2 receptor subunits. Native kainate receptors form ion channels from homomeric and heteromeric combinations of these five receptor subunits (PMID: 15033339).
Synonyms: GLUR5 homodimer
Functions: glutamate-gated receptor activity; kainate selective glutamate receptor activity; kainate selective glutamate receptor complex; protein homodimerization activity
Drugs: Several agonists, including AMPA, ATPA and (S)-5-iodowillardiine, and antagonists, including gamma-D-glutamylaminomethylsulphonic acid (GAMS) and the decahydroisoquinoline compounds LY293558, LY377770 and LY382884, were found to act at GluR5-containing channels (PMID: 15033339).
